11-deoxy-15-keto-13,14-dihydro-11 beta,16-cycloprostaglandin E2
Rattus norvegicus, Comparative Toxicogenomics Database, MeSH C025088

Effects on cell and tissue processes:
- [[Tetrachlorodibenzodioxin results in increased arachidonic acid metabolic process] which results in increased prostanoid metabolic process] which results in increased abundance of 11-deoxy-15-keto-13,14-dihydro-11 beta,16-cycloprostaglandin E2, in Liver (PMID 32387183)
